TRNA modification in Pseudomonas fluorescens (strain Pf0-1)

Class: tRNA modification

Member: tRNA-cytidine(32) 2-sulfurtransferase, gene ttcA (Pfl01_4232), UniProt Q3K8D5, EC 2.8.1.-
  cytidine(32) in tRNA + S-sulfanyl-L-cysteinyl-[cysteine desulfurase] + AH2 + ATP => 2-thiocytidine(32) in tRNA + L-cysteinyl-[cysteine desulfurase] + A + AMP + diphosphate + H(+) [RHEA:57048]
  Cofactors: Mg(2+), [4Fe-4S] cluster
  Location: Cytoplasm
  Function: Catalyzes the ATP-dependent 2-thiolation of cytidine in position 32 of tRNA, to form 2-thiocytidine (s(2)C32). The sulfur atoms are provided by the cysteine/cysteine desulfurase (IscS) system.
  Evidence for the pathway: by sequence model
